Compound: N-Hydroxy-L-tryptophan
KEGG compound C19716

Properties:
- Formula: C11H12N2O3
- Exact mass: 220.0848
- Mol weight: 220.22

Reactions:
- L-Tryptophan + [Reduced NADPH---hemoprotein reductase] + Oxygen <=> N-Hydroxy-L-tryptophan + [Oxidized NADPH---hemoprotein reductase] + H2O (R09583, EC 1.14.14.156, 1.14.13.125)
- N-Hydroxy-L-tryptophan + [Reduced NADPH---hemoprotein reductase] + Oxygen <=> N,N-Dihydroxy-L-tryptophan + [Oxidized NADPH---hemoprotein reductase] + H2O (R09584, EC 1.14.14.156, 1.14.13.125)

Cross-references:
- PubChem: 135626184
